Relations of Homo sapiens TRAJ6 in Comparative Toxicogenomics Database, through Pathway Commons

TRAJ6 is affected by S-(1,2-dichlorovinyl)-L-cysteine [PMID 35811015]; lipopolysaccharide [PMID 35811015].